Reaction: S-Adenosyl-L-methionine + L-Malate <-> Unknown + S-Adenosyl-L-homocysteine (SABIO-RK)
MetaNetX Reaction: MNXR172914

Also curated for: Escherichia coli EC 2.1.1.144 trans-aconitate 2-methyltransferase (PMID 11695919); Saccharomyces cerevisiae EC 2.1.1.145 trans-aconitate 3-methyltransferase (PMID 11695919).